EC 3.4.21.42: complement subcomponent C1s (BRENDA) (part 2 of 3)
Reaction: Cleavage of Arg-/-Ala bond in complement component C4 to form C4a and C4b, and Lys(or Arg)-/-Lys bond in complement component C2 to form C2a and C2b: the 'classical' pathway C3 convertase

Kerr, F.K.; Thomas, A.R.; Wijeyewickrema, L.C.; Whisstock, J.C.; Boyd, S.E.; Kaiserman, D.; Matthews, A.Y.; Bird, P.I.; Thielens, N.M.; Rossi, V.; Pike, R.N. Elucidation of the substrate specificity of the MASP-2 protease of the lectin complement pathway and identification of the enzyme as a major physiological target of the serpin, C1-inhibitor (2008), Mol. Immunol., 45, 670-677.
Organisms: Homo sapiens
Natural substrates and products: complement component C2 + H2O -> ?; complement component C4 + H2O -> ?; C1s is the executioner protease component of the C1 complex in the classical complement pathway cleaving C2 and C4 components of the system, overview
Substrates and products: C1-inhibitor P4-P1 fragment + H2O -> ?; C1-inhibitor P4-P4' fragment + H2O -> ?; complement component C2 P4-P1 fragment + H2O -> ?; complement component C2 P4-P4' fragment + H2O -> ?; complement component C4 P4-P1 fragment + H2O -> ?; complement component C4 P4-P4' fragment + H2O -> ?; substrate and active site specificity of C1s in comparison to its equivalent MASP-2 of the lectin complement pathway, overview
Inhibitors (-): C1-inhibitor (a serpin)
Ki: first order rate inhibition kinetics
KM: 0.0077 mM for C1-inhibitor P4-P4' fragment (pH 7.4, 37°C); 0.0136 mM for complement component C4 P4-P4' fragment (pH 7.4, 37°C); 0.0274 mM for complement component C2 P4-P4' fragment (pH 7.4, 37°C); 0.1369 mM for complement component C2 P4-P1 fragment (pH 7.4, 37°C); 0.3408 mM for C1-inhibitor P4-P1 fragment (pH 7.4, 37°C); 0.3581 mM for complement component C4 P4-P1 fragment (pH 7.4, 37°C)
kcat: 0.015 s-1 for complement component C4 P4-P4' fragment (pH 7.4, 37°C); 0.0388 s-1 for C1-inhibitor P4-P4' fragment (pH 7.4, 37°C); 0.069 s-1 for complement component C2 P4-P4' fragment (pH 7.4, 37°C); 0.313 s-1 for C1-inhibitor P4-P1 fragment (pH 7.4, 37°C); 0.38 s-1 for complement component C4 P4-P1 fragment (pH 7.4, 37°C); 0.5 s-1 for complement component C2 P4-P1 fragment (pH 7.4, 37°C); 12.89 s-1 for complement component C2 P4-P1 fragment (pH 7.4, 37°C)
Localisation: extracellular
Source tissue: commercial preparation; plasma
pH optimum: 7.4 (assay at)
Temperature optimum: 37 °C (assay at)
Names used: C1s

Boyd, S.E.; Kerr, F.K.; Albrecht, D.W.; de la Banda, M.G.; Ng, N.; Pike, R.N. Cooperative effects in the substrate specificity of the complement protease C1s (2009), Biol. Chem., 390, 503-507.
Organisms: unidentified
Activators (+): requirement by C1s for arginine at the P1 position. Pronounced cooperativity between the S4 and S1' subsites in the active site of the enzyme, and weaker cooperativity between the S1' and S3' subsites
Application: drug development (further probing for cooperativity may be of great value in the development of a peptide inhibitor for the C1s protease in the treatment of inflammatory disease)
Names used: complement protease C1s

Arriaga, S.M.; Basiglio, C.L.; Mottino, A.D.; Almara, A.M. Unconjugated bilirubin inhibits C1 esterase activity (2009), Clin. Biochem., 42, 919-921.
Organisms: Homo sapiens
Substrates and products: N-acetyl-Tyr ethyl ester + H2O -> N-acetyl-Tyr + ethanol
Activators (+): partially purified preparation of C1 esterase is activated by dilution with an equal volume of isotonic saline and subsequent incubation at 37°C for 15 min
Inhibitors (-): unconjugated bilirubin (inhibits C1 esterase activity at pathological concentrations (above 17 micromol) and in a dose-dependent manner, due to a direct pigment-protein interaction. Maximal inhibitory activity is reached at an 85 micromol concentration. Inhibitory action exerted by unconjugated bilirubin on the classical pathway is not only due to an impairment of the interaction of the C1q subcomponent with IgM or IgG but also to a diminished enzymatic activity of the C1 esterase)
Source tissue: serum
Purification: partially purified
Names used: C1 esterase; C1s

Birnbaum, J.; Klotz, E.; Spies, C.D.; Hein, O.V.; Mallin, K.; Kawka, R.; Ziemer, S.; Lehmann, C. The combinations C1 esterase inhibitor with coagulation factor XIII and N-acetylcysteine with tirilazad mesylate reduce the leukocyte adherence in an experimental endotoxemia in rats (2008), Clin. Hemorheol. Microcirc., 40, 167-176.
Organisms: Rattus norvegicus
Protein: male Wistar rats
Inhibitors (-): C1 esterase inhibitor
Application: medicine (drug combinations of C1 esterase inhibitor with coagulation factor XIII and N-acetylcysteine can reduce the leukocyte adherence in a sepsis model in rats indicating an anti-inflammatory effect of these combinations)
Names used: C1 esterase

Hong, S.B.; Kim, C.W.; Kim, J.H.; Kim, J.S.; Han, S.B. A case of angioedema due to acquired C1 esterase inhibitor deficiency masquerading as suspected peritonitis: A case report (2011), J. Emerg. Med., 41, e99-e101.
Organisms: Homo sapiens
Inhibitors (-): C1 esterase inhibitor (severe abdominal attacks are effectively reverted with C1 inhibitor plasma concentrate)
Application: medicine (angioedema due to acquired C1 esterase deficiency is a rare condition and a non-inflammatory disease characterized by episodes of edema of the mucosa of the upper airway or gastrointestinal tract. Careful evaluation of the acute abdomen in acquired C1 esterase deficiency is very important in the emergency department to distinguish between medical and surgical causes of an acute abdomen)
Names used: C1 esterase

Abe, K.; Endo, Y.; Nakazawa, N.; Kanno, K.; Okubo, M.; Hoshino, T.; Fujita, T. Unique phenotypes of C1s deficiency and abnormality caused by two compound heterozygosities in a Japanese family (2009), J. Immunol., 182, 1681-1688.
Organisms: Homo sapiens
Protein: C1S (P09871) (Japanese family)
Substrates and products: Boc-Leu-Ser-Thr-Arg-7-amido-4-methylcoumarin + H2O -> ?
Source tissue: serum (levels of C1s in sera of two patients with C1s deficiency or abnormality in a Japanese family are approximately half that of healthy subjects)
Variants: G630E (missense mutation, like normal C1s, the mutant has the ability to form a complex with rC1r. The activity of the mutant is significantly lower than that of wild-type, being only 60% of the activity of the wild-type rC1s. The mutant has a higher susceptibility to proteolysis than the wild-type, and prolonged proteolysis generates a truncated L chain with little or no protease activity)
Subunits: homodimer
Molecular weight: 30000 Da (sequence analysis, the L chain of C1s derived from the maternal abnormal allele); 81000 Da (sequence analysis, proenzyme form of C1s generated by the paternal abnormal allele); 90000 Da (sequence analysis, proenzyme form of maternal mutated C1s); 200000 Da (gel filtration, wild-type and mutant G630E)
Cloning: wild-type and mutant expressed in Drosophila S2 cells
Purification: by Ni-NTA affinity chromatography
Application: medicine (two patients with C1s deficiency or abnormality in a Japanese family that have distinct compound heterozygous genotypes derived from three distinct C1s gene mutations including a novel missense mutation in exon XII, and which share similar symptoms, but which are different from those of previously reported cases)
Names used: C1s

Birnbaum, J.; Klotz, E.; Spies, C.D.; Mueller, J.; Vargas Hein, O.; Feller, J.; Lehmann, C. Impact of combined C1 esterase inhibitor/coagulation factor XIII or N-acetylcysteine/tirilazad mesylate administration on leucocyte adherence and cytokine release in experimental endotoxaemia (2008), J. Int. Med. Res., 36, 748-759.
Organisms: Rattus norvegicus
Inhibitors (-): C1 esterase inhibitor administration of C1 esterase inhibitor with factor XIII and of N-acetylcysteine with tirilazad mesylate both results in reduced leucocyte adherence and reduced levels of interleukin-1beta, but increases interleukin-6 levels
Names used: C1 esterase
Organism: male Wistar rats

Busby, W.H.; Yocum, S.A.; Rowland, M.; Kellner, D.; Lazerwith, S.; Sverdrup, F.; Yates, M.; Radabaugh, M.; Clemmons, D.R. Complement 1s is the serine protease that cleaves IGFBP-5 in human osteoarthritic joint fluid (2009), Osteoarthritis Cartilage, 17, 547-555.
Organisms: Homo sapiens
Substrates and products: insulin-like growth factor-I binding protein-5 + H2O -> ? (C1s accounts for the proteolytic activity in human osteoarthritis fluid for insulin-like growth factor-I binding protein-5)
Inhibitors (-): 1,10-phenanthroline; CP-013043; CP-143217; CP-349547; FUT175 (potent C1s inhibitor); PHA-00737785; serine protease inhibitor 1; serine protease inhibitor 2
IC50: 0.00007 mM for CP-143217; 0.001 mM for CP-349547; 0.001 mM for CP-013043; 0.0103 mM for PHA-00737785; 0.1 mM for 1,10-phenanthroline; 0.1 mM for FUT175; 0.1 mM for serine protease inhibitor 1; 0.1 mM for serine protease inhibitor 2
Subunits: monomer (1 * 88000 ,immunoblotting, both joint fluid and purified material, 1 * 90000, SDS-PAGE and 1 * 86000, SDS-PAGE)
Molecular weight: 86000 Da (1 * 88000 ,immunoblotting, both joint fluid and purified material, 1 * 90000, SDS-PAGE and 1 * 86000, SDS-PAGE); 88000 Da (1 * 88000 ,immunoblotting, both joint fluid and purified material, 1 * 90000, SDS-PAGE and 1 * 86000, SDS-PAGE); 90000 Da (1 * 88000 ,immunoblotting, both joint fluid and purified material, 1 * 90000, SDS-PAGE and 1 * 86000, SDS-PAGE)
Purification: by gel filtration and on affinity column
Names used: C1s; complement 1s

Dagen, C.; Craig, T.J. Treatment of hereditary angioedema: items that need to be addressed in practice parameters (2010), Allergy Asthma Clin. Immunol., 6, 11.
Organisms: Homo sapiens
Inhibitors (-): C-1 esterase inhibitor (main inhibitor of C1r and C1s of the complement system)
Names used: C1 esterase; C1s

Craig, T.J.; Levy, R.J.; Wasserman, R.L.; Bewtra, A.K.; Hurewitz, D.; Obtulowicz, K.; Reshef, A.; Ritchie, B.; Moldovan, D.; Shirov, T.; Grivcheva-Panovska, V.; Kiessling, P.C.; Keinecke, H.O.; Bernstein, J.A. Efficacy of human C1 esterase inhibitor concentrate compared with placebo in acute hereditary angioedema attacks (2009), J. Allergy Clin. Immunol., 124, 801-808.
Organisms: Homo sapiens
Inhibitors (-): C1 esterase inhibitor (C1 esterase inhibitor inhibits components of the complement (specifically C1r and C1s), C1 esterase inhibitor concentrate given intravenously at a dose of 20 units/kg is an effective and safe treatment for acute abdominal and facial attacks in patients with hereditary angioedema)
Function: malfunction (hereditary angioedema is caused by C1 esterase inhibitor deficiency)
Names used: C1 esterase; C1s

Grosskinsky, S.; Schott, M.; Brenner, C.; Cutler, S.J.; Simon, M.M.; Wallich, R. Human complement regulators C4b-binding protein and C1 esterase inhibitor interact with a novel outer surface protein of Borrelia recurrentis (2010), PLoS Negl. Trop. Dis., 4, e698.
Organisms: Homo sapiens
Inhibitors (-): C1 esterase inhibitor
Names used: C1 esterase; C1s protease

Rajabi, M.; Struble, E.; Zhou, Z.; Karnaukhova, E. Potentiation of C1-esterase inhibitor by heparin and interactions with C1s protease as assessed by surface plasmon resonance (2011), Biochim. Biophys. Acta, 1820, 56-63.
Organisms: Homo sapiens
Protein: C1S (P09871)
Substrates and products: C2H5CO-Lys-(epsilon-Cbz)-Gly-Arg-4-nitroanilide + H2O -> C2H5CO-Lys-(epsilon-Cbz)-Gly-Arg + 4-nitroaniline
Inhibitors (-): C1-esterase inhibitor (inhibitory effect is increased by addition of heparin (5-500 nM)); human C1-esterase inhibitor (C1-INH, a multifunctional plasma protein with a wide range of inhibitory and non-inhibitory properties, mainly recognized as a key downregulator of the complement and contact cascades. Potentiation of C1-INH by heparin and other glycosaminoglycans regulating a broad spectrum of C1-INH activities in vivo both in normal and disease states, interaction analysis via double capture SPR approach, surface plasmon resonance (using a CM5 sensor chip through amine coupling) and circular dichroism, overview. Heparin binding does not alter C1-INH secondary structure and does not affect the amidolytic activity of C1s, but does accelerate its consumption due to C1-INH potentiation)
KM: kinetics in presence of inhibitor, overview
pH optimum: 7.4 (assay at)
Temperature optimum: 37 °C (assay at)
Purification: commercial preparation
Names used: C1s protease

Brier, S.; Pflieger, D.; Le Mignon, M.; Bally, I.; Gaboriaud, C.; Arlaud, G.J.; Daniel, R. Mapping surface accessibility of the C1r/C1s tetramer by chemical modification and mass spectrometry provides new insights into assembly of the human C1 complex (2010), J. Biol. Chem., 285, 32251-32263.
Organisms: Homo sapiens
Subunits: heteropentamer (C1q, 2 * C1s, 2 * C1r)
Molecular weight: 790000 Da
Purification: from human plasma
Names used: C1s serine protease

Subasinghe, N.L.; Khalil, E.; Travins, J.M.; Ali, F.; Ballentine, S.K.; Hufnagel, H.R.; Pan, W.; Leonard, K.; Bone, R.F.; Soll, R.M.; Crysler, C.S.; Ninan, N.; Kirkpatrick, J.; Kolpak, M.X.; Diloreto, K.A.; Eisennagel, S.H.; Huebert, N.D.; Molloy, C.J.; Tomczuk, B.E.; Gaul, M.D. Design and synthesis of polyethylene glycol-modified biphenylsulfonyl-thiophene-carboxamidine inhibitors of the complement component C1s (2012), Bioorg. Med. Chem. Lett., 22, 5303-5307.
Organisms: Homo sapiens
Protein: C1S (P09871)
Inhibitors (-): 2-bromo-N-(3'-[[5-carbamimidoyl-2-(methylsulfanyl)thiophen-3-yl]sulfonyl]-2-methylbiphenyl-4-yl)acetamide; 2-bromo-N-(3'-[[5-carbamimidoyl-2-(methylsulfanyl)thiophen-3-yl]sulfonyl]-6-methylbiphenyl-2-yl)acetamide; 4-[(2'-methylbiphenyl-3-yl)sulfonyl]-5-(methylsulfanyl)thiophene-2-carboximidamide; design and synthesis of polyethylene glycol-modified biphenylsulfonyl-thiophene-carboxamidine inhibitors of the complement component C1s, overview. Pegylation strategy to improve the pharmacokinetic properties of a potent C1s inhibitor 9. Analysis of the structure-activity relationship studies on the small molecule 1; N-PEG2000 6-[[(3'-[[5-carbamimidoyl-2-(methylsulfanyl)-2,3-dihydrothiophen-3-yl]sulfonyl]-6-methylbiphenyl-2-yl)carbamoyl]amino]hexanamide (PEG size 20 kDa); N-PEG2000 N-(3'-[[5-carbamimidoyl-2-(methylsulfanyl)-2,3-dihydrothiophen-3-yl]sulfonyl]-6-methylbiphenyl-2-yl)dodecanediamide (PEG size 20 kDa); N-PEG4000 6-[[(3'-[[5-carbamimidoyl-2-(methylsulfanyl)-2,3-dihydrothiophen-3-yl]sulfonyl]-6-methylbiphenyl-2-yl)carbamoyl]amino]hexanamide (PEG size 40 kDa); N-PEG750 2-[(2-amino-2-oxoethyl)sulfanyl]-N-(3'-[[5-carbamimidoyl-2-(methylsulfanyl)-2,3-dihydrothiophen-3-yl]sulfonyl]-6-methylbiphenyl-2-yl)acetamide (PEG size 10 kDa; PEG size 20 kDa); N-PEG750 2-[(2-amino-2-oxoethyl)sulfanyl]-N-(3'-[[5-carbamimidoyl-2-(methylsulfanyl)thiophen-3-yl]sulfonyl]-2-methylbiphenyl-4-yl)acetamide; N-PEG750 2-[(2-amino-2-oxoethyl)sulfanyl]-N-(3'-[[5-carbamimidoyl-2-(methylsulfanyl)thiophen-3-yl]sulfonyl]-6-methylbiphenyl-2-yl)acetamide (PEG size 0.75 kDa); PEG-linked bis(6-[[(4-carbamimidamido-3'-[[5-carbamimidoyl-2-(methylsulfanyl)thiophen-3-yl]sulfonyl]-6-methylbiphenyl-2-yl)carbamoyl]amino]hexanamide) (PEG size 20 kDa); PEG-linked bis(N-[6-amino-5-[(4-carbamimidamido-3'-[[5-carbamimidoyl-2-(methylsulfanyl)thiophen-3-yl]sulfonyl]-6-methylbiphenyl-2-yl)amino]hept-6-en-1-yl]-6-[[(4-carbamimidamido-3'-[[5-carbamimidoyl-2-(methylsulfanyl)thiophen-3-yl]sulfanyl]biphenyl-2-yl)carbamoyl]amino]hexanamide); PEG-linked tetrakis(4-[[4'-carbamimidamido-2'-(carbamoylamino)biphenyl-3-yl]sulfanyl]-5-(methylsulfanyl)thiophene-2-carboximidamide) (PEG size 20 kDa)
Ki: 0.000018 mM for PEG-linked bis(N-[6-amino-5-[(4-carbamimidamido-3'-[[5-carbamimidoyl-2-(methylsulfanyl)thiophen-3-yl]sulfonyl]-6-methylbiphenyl-2-yl)amino]hept-6-en-1-yl]-6-[[(4-carbamimidamido-3'-[[5-carbamimidoyl-2-(methylsulfanyl)thiophen-3-yl]sulfanyl]biphenyl-2-yl)carbamoyl]amino]hexanamide) (pH and temperature not specified in the publication); 0.000029 mM for PEG-linked tetrakis(4-[[4'-carbamimidamido-2'-(carbamoylamino)biphenyl-3-yl]sulfanyl]-5-(methylsulfanyl)thiophene-2-carboximidamide) (pH and temperature not specified in the publication); 0.00003 mM for 4-[(2'-methylbiphenyl-3-yl)sulfonyl]-5-(methylsulfanyl)thiophene-2-carboximidamide (pH and temperature not specified in the publication); 0.000039 mM for PEG-linked bis(6-[[(4-carbamimidamido-3'-[[5-carbamimidoyl-2-(methylsulfanyl)thiophen-3-yl]sulfonyl]-6-methylbiphenyl-2-yl)carbamoyl]amino]hexanamide) (pH and temperature not specified in the publication); 0.000055 mM for N-PEG750 2-[(2-amino-2-oxoethyl)sulfanyl]-N-(3'-[[5-carbamimidoyl-2-(methylsulfanyl)thiophen-3-yl]sulfonyl]-6-methylbiphenyl-2-yl)acetamide (pH and temperature not specified in the publication); 0.00006 mM for N-PEG2000 N-(3'-[[5-carbamimidoyl-2-(methylsulfanyl)-2,3-dihydrothiophen-3-yl]sulfonyl]-6-methylbiphenyl-2-yl)dodecanediamide (pH and temperature not specified in the publication); 0.000079 mM for N-PEG2000 6-[[(3'-[[5-carbamimidoyl-2-(methylsulfanyl)-2,3-dihydrothiophen-3-yl]sulfonyl]-6-methylbiphenyl-2-yl)carbamoyl]amino]hexanamide (pH and temperature not specified in the publication); 0.000095 mM for N-PEG750 2-[(2-amino-2-oxoethyl)sulfanyl]-N-(3'-[[5-carbamimidoyl-2-(methylsulfanyl)-2,3-dihydrothiophen-3-yl]sulfonyl]-6-methylbiphenyl-2-yl)acetamide (pH and temperature not specified in the publication); 0.00026 mM for N-PEG750 2-[(2-amino-2-oxoethyl)sulfanyl]-N-(3'-[[5-carbamimidoyl-2-(methylsulfanyl)thiophen-3-yl]sulfonyl]-2-methylbiphenyl-4-yl)acetamide (pH and temperature not specified in the publication); 0.00027 mM for N-PEG750 2-[(2-amino-2-oxoethyl)sulfanyl]-N-(3'-[[5-carbamimidoyl-2-(methylsulfanyl)-2,3-dihydrothiophen-3-yl]sulfonyl]-6-methylbiphenyl-2-yl)acetamide (pH and temperature not specified in the publication); 0.000365 mM for N-PEG4000 6-[[(3'-[[5-carbamimidoyl-2-(methylsulfanyl)-2,3-dihydrothiophen-3-yl]sulfonyl]-6-methylbiphenyl-2-yl)carbamoyl]amino]hexanamide (pH and temperature not specified in the publication)
Names used: complement component C1s

Shi, J.; Rose, E.L.; Singh, A.; Hussain, S.; Stagliano, N.E.; Parry, G.C.; Panicker, S. TNT003, an inhibitor of the serine protease C1s, prevents complement activation induced by cold agglutinins (2014), Blood, 123, 4015-4022.
Organisms: Homo sapiens
Protein: C1S (P09871)
Inhibitors (-): TNT003 (a mouse monoclonal antibody targeting the CP-specific serine protease C1s. TNT003 prevents cold agglutinin-mediated deposition of complement opsonins that promote phagocytosis of red blood cells. By preventing classical pathway activation, TNT003 also prevents cold agglutinin-driven generation of anaphylatoxins)
Function: physiological function (C1s is involved in the classical pathway of complement, whose activation is often associated with autoimmune disorders in which disease pathology is linked to the presence of an autoantibody. One such disorder is cold agglutinin disease, an autoimmune hemolytic anemia in which autoantibodies (cold agglutinins) bind to red blood cells at low temperatures. Anemia occurs as a result of autoantibody-mediated classical pathway activation on the surface of the erythrocyte, leading to the deposition of complement opsonins that drive extravascular hemolysis in the liver, overview. Classical pathway activity in cold agglutinin disease patients terminates prior to activation of the terminal cascade)
Localisation: extracellular
Source tissue: blood serum
Names used: serine protease C1s

Wijeyewickrema, L.C.; Duncan, R.C.; Pike, R.N. The role of the lys628 (192) residue of the complement protease, C1s, in interacting with peptide and protein substrates (2014), Front. Immunol., 5, 444.
Organisms: Homo sapiens
Protein: C1S (P09871)
Substrates and products: 2-aminobenzoyl-GLQRALEI-Lys(dinitrophenol)-NH2 + H2O the Abz-GLQRALEI-Lys(Dnp)fluorescence quenched peptide representing the P4-P4' sequence of complement C4; products: (not stated); C4 complement + H2O -> (not stated); substrate specificity, library screening, overview. The Lys residue found at the P1' position in C2 and the Gln residue found at the P2 position of C4 are likely to be prohibitive for cleavage of substrates by the C1s protease. The K628Q and K628A mutants of C1s also do not cleave these substrate pools, indicating that K628 does not play a crucial role in preventing interaction with such substrates; products: (not stated); Z-AGLQR-7-amido-4-methylcoumarin + H2O -> Z-AGLQR + 7-amino-4-methylcoumarin; Z-LGR-7-amido-4-methylcoumarin + H2O -> Z-LGR + 7-amino-4-methylcoumarin
Activators (+): the zymogen forms of the C1s protease is activated using immobilized recombinant protease C1r
Inhibitors (-): C1-inhibitor
Post-translational modification: proteolytic modification the zymogen form of the C1s protease is activated using immobilized recombinant protease C1r
Variants: K628A the mutant shows lower activity than wild-type enzyme against peptide substrates, cleavage of C4 is reduced by 5fold compared to the wild-type enzyme; K628Q the mutant shows greater activity than wild-type enzyme against peptide substrates and peptide substrates containing physiological substrate sequences, unaltered activity with 2-aminobenzoyl-GLQRALEI-Lys(dinitrophenol)-NH2 substrate compared to the wild-type enzyme, but cleavage of C4 complement is reduced by 5fold compared to the wild-type enzyme
Temperature optimum: 37 assay at
Cloning: recombinant expression of wild-type enzyme and K628Q and K628A mutants in Escherichia coli as insoluble proteins in inclusion bodies
Purification: recombinant refolded and solubilized wild-type enzyme and K628Q and K628A mutants from Escherichia coli by anion exchange chromatography and gel filtration
Names used: C1s; C1s protease; complement protease
KM (mM): 0.012 2-aminobenzoyl-GLQRALEI-Lys(dinitrophenol)-NH2 pH 7.4, 37°C, recombinant mutant K628A; 0.0123 2-aminobenzoyl-GLQRALEI-Lys(dinitrophenol)-NH2 pH 7.4, 37°C, recombinant mutant K628Q; 0.0138 2-aminobenzoyl-GLQRALEI-Lys(dinitrophenol)-NH2 pH 7.4, 37°C, recombinant wild-type enzyme; 0.0654 Z-AGLQR-7-amido-4-methylcoumarin pH 7.4, 37°C, recombinant mutant K628Q; 0.0762 Z-LGR-7-amido-4-methylcoumarin pH 7.4, 37°C, recombinant mutant K628Q; 0.109 Z-AGLQR-7-amido-4-methylcoumarin pH 7.4, 37°C, recombinant mutant K628A; 0.169 Z-LGR-7-amido-4-methylcoumarin pH 7.4, 37°C, recombinant wild-type enzyme; 0.212 Z-LGR-7-amido-4-methylcoumarin pH 7.4, 37°C, recombinant mutant K628A; 0.245 Z-AGLQR-7-amido-4-methylcoumarin pH 7.4, 37°C, recombinant wild-type enzyme
kcat (1/s): 1.14 2-aminobenzoyl-GLQRALEI-Lys(dinitrophenol)-NH2 pH 7.4, 37°C, recombinant wild-type enzyme; 1.17 2-aminobenzoyl-GLQRALEI-Lys(dinitrophenol)-NH2 pH 7.4, 37°C, recombinant mutant K628Q; 1.3 Z-AGLQR-7-amido-4-methylcoumarin pH 7.4, 37°C, recombinant mutant K628A; 1.3 2-aminobenzoyl-GLQRALEI-Lys(dinitrophenol)-NH2 pH 7.4, 37°C, recombinant mutant K628A; 1.77 Z-LGR-7-amido-4-methylcoumarin pH 7.4, 37°C, recombinant mutant K628A; 2.72 Z-LGR-7-amido-4-methylcoumarin pH 7.4, 37°C, recombinant wild-type enzyme; 6 Z-LGR-7-amido-4-methylcoumarin pH 7.4, 37°C, recombinant mutant K628Q; 35.3 Z-AGLQR-7-amido-4-methylcoumarin pH 7.4, 37°C, recombinant wild-type enzyme; 116.5 Z-AGLQR-7-amido-4-methylcoumarin pH 7.4, 37°C, recombinant mutant K628Q
pH Optimum: 7.4 assay at
kcat/KM (1/mM/s): 8.3 Z-LGR-7-amido-4-methylcoumarin pH 7.4, 37°C, recombinant mutant K628A; 12 Z-AGLQR-7-amido-4-methylcoumarin pH 7.4, 37°C, recombinant mutant K628A; 16 Z-LGR-7-amido-4-methylcoumarin pH 7.4, 37°C, recombinant wild-type enzyme; 79 Z-LGR-7-amido-4-methylcoumarin pH 7.4, 37°C, recombinant mutant K628Q; 82 2-aminobenzoyl-GLQRALEI-Lys(dinitrophenol)-NH2 pH 7.4, 37°C, recombinant wild-type enzyme; 95 2-aminobenzoyl-GLQRALEI-Lys(dinitrophenol)-NH2 pH 7.4, 37°C, recombinant mutant K628Q; 110 2-aminobenzoyl-GLQRALEI-Lys(dinitrophenol)-NH2 pH 7.4, 37°C, recombinant mutant K628A; 140 Z-AGLQR-7-amido-4-methylcoumarin pH 7.4, 37°C, recombinant wild-type enzyme; 1800 Z-AGLQR-7-amido-4-methylcoumarin pH 7.4, 37°C, recombinant mutant K628Q

Carroll, S.; Georgiou, G. Antibody-mediates inhibition of human C1s and the classical complement pathway (2013), Immunobiology, 218, 1041-1048.
Organisms: Homo sapiens
Protein: C1S (P09871)
Natural substrates and products: complement C4 zymogen + H2O -> active complement C4 + ?; complement C4-bound C2 zymogen + H2O -> C4a + C2b (product: the fragments associate to form a C3 convertase enzyme)
Inhibitors (-): engineering of a potenthuman antibody inhibitor of C1s protease activity, inhibition of recombinnat enzyme fragment CCP2-SP, overview. The C1 complex is a very attractive target for selective inhibition of the classical complement pathway because it is the only member of the classical pathway that does not participate in the other complement pathways
Function: metabolism (In the classical complement pathway, immune complexes formed by IgM, IgG1, IgG2 and IgG3 antibodies result in the activation of the C1s protease that in turn cleaves C4 and then C4-bound-C2 yielding the proteolytic fragments C4b and C2a which associate to form a C3 convertase enzyme)
Localisation: extracellular
Source tissue: blood serum
Post-translational modification: proteolytic modification (activation of protease C1s through cleavage by protease C1r, EC 3.4.21.41)
pH optimum: 7.5 (assay at)
Temperature optimum: 37 °C (assay at)
Cloning: recombinant expression of N-terminally His6-tagged enzyme fragment comprising the second CCP domain and the serine protease domain, CCP2-SP, amino acids 358-688
Purification: recombinant His-tagged enzyme fragment CCP2 and SP by nickel affinity chromatography and dialysis, activation by C1r
Application: pharmacology (inhibition of the complement pathway is of great therapeutic interest. The C1 complex is a very attractive target for selective inhibition of the classical complement pathway because it is the only member of the classical pathway that does not participate in the other complement pathways)
Names used: C1s protease

Wijeyewickrema, L.C.; Yongqing, T.; Tran, T.P.; Thompson, P.E.; Viljoen, J.E.; Coetzer, T.H.; Duncan, R.C.; Kass, I.; Buckle, A.M.; Pike, R.N. Molecular determinants of the substrate specificity of the complement-initiating protease, C1r (2013), J. Biol. Chem., 288, 15571-15580.
Organisms: Homo sapiens
Protein: C1S (P09871)
Function: metabolism (C1r and C1s pro-enzymes form a heterotetrameric structure that associates with the recognition molecule, C1q, in the C1 complex. Zymogen C1s is cleaved by the C1r protease resulting in C1s activation, kinetics of activation of C1s by C1r protease, overview); synthesis of a series of fluorescence-quenched peptide substrates, comprising residues from the cleavage site in C1s and some peptides found among the phage-displayed peptides, very high concentrations of C1r are required to cleave such peptides; physiological function (enzyme C1r is active with the substrate fragment consisting of complement control protein domains, CCP1 and CCP2, plus serine protease domain of wild-type and mutant Q462N, Q462G, I464A, and Q462N/I464A forms of C1s, C1s mutant Q462N/I464A gives very low activity as substrate for C1r)
Subunits: C1r and C1s pro-enzymes form a heterotetrameric structure that associates with the recognition molecule, C1q, in the C1 complex
Names used: C1s; complement subcomponent 1s

Venkatraman Girija, U.; Gingras, A.R.; Marshall, J.E.; Panchal, R.; Sheikh, M.A.; Gal, P.; Schwaeble, W.J.; Mitchell, D.A.; Moody, P.C.; Wallis, R. Structural basis of the C1q/C1s interaction and its central role in assembly of the C1 complex of complement activation (2013), Proc. Natl. Acad. Sci. USA, 110, 13916-13920.
Organisms: Homo sapiens
Protein: C1S (P09871)
Natural substrates and products: complement C1q zymogen + H2O -> ? (C1s-C1q Collagen interface, the three collagen-like peptides form a right-handed helix with a characteristic one residue stagger between adjacent strands, overview); complement C4 + H2O -> ?; complement C4b-bound C2 + H2O -> ?
Substrates and products: the enzyme recognizes the a short collagen-like peptide containing the sequence Hyp-Gly-Lys-Leu-Gly-Pro
Metals and ions: Ca2+ (recombinant CUB1-EGF-CUB2 region of enzyme C1s , dependent on, required for substrate binding. The CUB1-EGF-CUB2 domains of C1s are arranged linearly with three Ca2+: one in each CUB domain and one within the EGF-like domain, near the CUB1-EGF junction)
Function: the large multicomponent assembly C1 complex is composed of a recognition subcomponent, C1q (460 kDa), and two serine protease subcomponents, C1r (90 kDa) and C1s (80 kDa) in a 1:2:2 ratio, with an overall molecular mass of about790 kDa. C1rs is a modular protease with two N-terminal complement C1r/C1s, Uegf and bone morphogenetic protein-1(CUB) domains, separated by an epidermal growth factor (EGF)-ike domain, followed by two complement control modules (CCP) and a C-terminal serine protease (SP) domain; physiological function (the large multicomponent assembly C1 complex, binds to immune complexes, protein modulators (e.g., C-reactive protein), and polyanionic structures on pathogens to initiate complement activation. Binding to pathogens induces a conformational change that drives activation of the zymogen proteases in stepwise fashion: C1r first autoactivates, then activates C1s (2). C1s subsequently cleaves substrates C4 and C4b-bound C2, to form the C3 convertase (C4b2a), the downstream component of the reaction cascade)
Subunits: dimer (recombinant CUB1-EGF-CUB2 region of enzyme C1s, monomers associate to form an X-shaped dimer through lateral association of the CUB1 and EGF-like domains about the crystallographic symmetry axis. The interface features a number of hydrophobic side chains); tetramer (in the absence of collagen peptide, C1s crystallizes to form a tetramer, similar to the native C1r-C1s-C1r-C1s complex. The tetramer is a flat ring with an outer diameter of about 120 A)
Crystal structure: in the absence of collagen peptide, C1s crystallizes to form a tetramer, similar to the native C1r-C1s-C1r-C1s complex. The tetramer is a flat ring with an outer diameter of about 120 A. The structure is assembled from two X-shaped dimers linked via a connecting interface at the center, structure overview
Cloning: expression of the CUB1-EGF-CUB2 region of enzyme C1s in CHO cells
Names used: protease C1s

Bally, I.; Ancelet, S.; Moriscot, C.; Gonnet, F.; Mantovani, A.; Daniel, R.; Schoehn, G.; Arlaud, G.J.; Thielens, N.M. Expression of recombinant human complement C1q allows identification of the C1r/C1s-binding sites (2013), Proc. Natl. Acad. Sci. USA, 110, 8650-8655.
Organisms: Homo sapiens
Protein: C1S (P09871)
Natural substrates and products: complement C1q zymogen + H2O -> active complement C1q + ?
Substrates and products: complement C1q zymogen + H2O -> active complement C1q + ? (no or reduced activity with substrate mutants K59A, K61A, K58A, and K58A/K59A/K61A)
Function: metabolism (hexameric complement C1q is a versatile recognition protein that senses a wide variety of immune and nonimmune ligands, including pathogens and altered self components, and triggers the classical complement pathway through activation of its associated proteases C1r, EC 3.4.21.41, and C1s. Residues LysB61 and LysC58 each play a key role in the interaction with C1s-C1r-C1r-C1s, with LysA59 being involved to a lesser degree)
Localisation: extracellular
Source tissue: blood serum
pH optimum: 7.4 (assay at)
Temperature optimum: 37 °C (assay at)
Cloning: development and evaluation of a method for expression of recombinant full-length human C-terminally tagged C1q involving stable transfection of HEK 293-F mammalian cells
Names used: protease C1s

Beveridge, A.J.; Wallis, R.; Samani, N.J. A molecular dynamics study of C1r and C1s dimers: implications for the structure of the C1 complex (2012), Proteins, 80, 1987-1997.
Organisms: Homo sapiens
Protein: C1S (P09871)
Function: metabolism complement is an important part of the immune system. It is initiated through three different pathways known as the classical, lectin, and alternative pathway. The multimolecular C1 complex of the classical pathway consists of a subcomponent, C1q, which binds to a tetramer comprising two C1r and two C1s proteases, EC 3.4.21.41 and EC 3.4.21.42, respectively; the C1s/C1r/C1r/C1s tetramer forms a complex with C1q by interacting with the stems. C1s is a homologous multidomain protease containing an N-terminal CUB module, an EGF-like module, a second CUB module, two complement control modules, and a serine protease domain. The CUB1-EGF-CUB2 fragments of C1s dimerize. Interaction analysis and structure-function relationship, formation of the C1 complex, molecular dynamics simulations and thermodynamics, detailed overview. Human C1s CUB1-EGF forms a head-to-tail homodimer in the absence of C1r; physiological function C1s is a zymogen, activation of C1 occurs when the C1q subcomponent binds to a pathogen via its globular heads resulting in autolytic activation of C1r followed, in turn, by C1r-mediated activation of C1s. Once activated C1s specifically cleaves its substrates C4 and C4b bound C2, to initiate the downstream complement cascade, a series of proteolytic reactions resulting in diverse biological activities aimed at providing a first line of defense against infection
Subunits: More each C1s monomer consists of six domains, CUB1-EGF-CUB2-CCP1-CCP2-SP, i.e. an N-terminal CUB module, an EGF-like module, a second CUB module, two complement control modules CCP, and a serine protease domain SP. The CUB1-EGF-CUB2 fragments of C1s dimerize
Crystal structure: crystal structure analysis, PDB IDs 1NZI
Names used: C1s; C1s protease